CDC27 (cell division cycle 27)
Homo sapiens, PhosphoSitePlus regulatory sites

Protein type: Cell cycle regulation
UniProt: P30260

Modified sites with a known effect (2):
- S154 phosphorylation: FLWSPFEsLCEIGEK | process: cell growth, altered | note: regulates SnoN degradation | PMID 21209074
- S821 phosphorylation: TQLHAAEsDEF____ | function: molecular association, regulation | protein binding: MCPH1 (induced) | PMID 22139841
